folate transformations I (MetaCyc pathway; reactions matched in BKMS-react)

- 5-formyltetrahydrofolate cyclo-ligase (EC 6.3.3.2) [Homo sapiens MTHFS; Mus musculus Mthfs; Saccharomyces cerevisiae S288C FAU1; Escherichia coli K-12 ygfA; Arabidopsis thaliana 5FCL]: ATP + 5-formyltetrahydrofolate = ADP + phosphate + 5,10-methenyltetrahydrofolate
   note: natural substrates
   ids: KEGG R02301; MetaCyc 5-FORMYL-THF-CYCLO-LIGASE-RXN; SABIO-RK 2263; BRENDA BR127,BS453763
- methylenetetrahydrofolate reductase [NAD(P)H] (EC 1.5.1.20) [Saccharomyces cerevisiae S288C MET12; Bacillus subtilis subsp. subtilis str. 168 yitJ]; methylenetetrahydrofolate reductase (NADPH) (EC 1.5.1.53) [Homo sapiens MTHFR; Mus musculus Mthfr; Saccharomyces cerevisiae S288C MET13]; methylenetetrahydrofolate reductase (NADH) (EC 1.5.1.54) [Escherichia coli K-12 metF; Arabidopsis thaliana MTHFR1, MTHFR2]: 5-methyltetrahydrofolate + NADP+ = 5,10-methylenetetrahydrofolate + NADPH + H+
   note: natural substrates
   ids: KEGG R01224; MetaCyc 1.5.1.20-RXN,RXN-21991; SABIO-RK 1453; BRENDA BR36896
- methylenetetrahydrofolate reductase [NAD(P)H] (EC 1.5.1.20) [Saccharomyces cerevisiae S288C MET12; Bacillus subtilis subsp. subtilis str. 168 yitJ]; methylenetetrahydrofolate reductase (NADPH) (EC 1.5.1.53) [Homo sapiens MTHFR; Mus musculus Mthfr; Saccharomyces cerevisiae S288C MET13]; methylenetetrahydrofolate reductase (NADH) (EC 1.5.1.54) [Escherichia coli K-12 metF; Arabidopsis thaliana MTHFR1, MTHFR2]: 5-methyltetrahydrofolate + NAD+ = 5,10-methylenetetrahydrofolate + NADH + H+
   note: natural substrates
   ids: KEGG R07168; MetaCyc 1.5.1.20-RXN_WOP,RXN-22438; SABIO-RK 9210; BRENDA BR36896_WOP
- methylenetetrahydrofolate reductase [NAD(P)H] (EC 1.5.1.20) [Saccharomyces cerevisiae S288C MET12; Bacillus subtilis subsp. subtilis str. 168 yitJ]; methylenetetrahydrofolate reductase (ferredoxin) (EC 1.5.7.1): 5-methyltetrahydrofolate + oxidized ferredoxin = 5,10-methylenetetrahydrofolate + reduced ferredoxin + 2 H+
   note: natural substrates, generic, protein
   ids: KEGG R01217; MetaCyc RXN-5061; BRENDA BR48613
- methionine synthase (EC 2.1.1.13) [Homo sapiens MTR; Mus musculus Mtr; Escherichia coli K-12 metH]; 5-methyltetrahydropteroyltriglutamate-homocysteine S-methyltransferase (EC 2.1.1.14) [Saccharomyces cerevisiae S288C MET6; Escherichia coli K-12 metE; Arabidopsis thaliana MS1, MS2, MS3; Bacillus subtilis subsp. subtilis str. 168 metE]: 5-methyltetrahydrofolate + L-homocysteine = tetrahydrofolate + L-methionine
   note: natural substrates
   ids: KEGG R00946; MetaCyc HOMOCYSMETB12-RXN; SABIO-RK 1260; BRENDA BR40552
- glycine hydroxymethyltransferase (EC 2.1.2.1) [Homo sapiens SHMT1, SHMT2; Mus musculus Shmt1, Shmt2; Saccharomyces cerevisiae S288C SHM2, SHM1; Escherichia coli K-12 glyA; Arabidopsis thaliana SHM4, SHM5, SHM6, SHM7, SHM1, SHM2, SHM3; Bacillus subtilis subsp. subtilis str. 168 glyA]: 5,10-methylenetetrahydrofolate + glycine + H2O = tetrahydrofolate + L-serine
   note: natural substrates
   ids: KEGG R00945; MetaCyc GLYOHMETRANS-RXN; SABIO-RK 95; BRENDA BR40573
- aminomethyltransferase (EC 2.1.2.10) [Homo sapiens AMT; Mus musculus Amt; Saccharomyces cerevisiae S288C GCV1; Escherichia coli K-12 gcvT; Arabidopsis thaliana GDCST; Bacillus subtilis subsp. subtilis str. 168 gcvT]; glycine cleavage system (EC 1.4.1.27); glycine dehydrogenase (aminomethyl-transferring) (EC 1.4.4.2) [Homo sapiens GLDC; Mus musculus Gldc; Saccharomyces cerevisiae S288C GCV2; Escherichia coli K-12 gcvP; Arabidopsis thaliana GLDP1, GLDP2; Bacillus subtilis subsp. subtilis str. 168 gcvPA, gcvPB]: glycine + tetrahydrofolate + NAD+ = 5,10-methylenetetrahydrofolate + NH3 + CO2 + NADH
   note: multienzyme system   multi-step reaction (see R03425+R04125+R03815); Degradation of glycine to ammonia, CO2 and a C1 unit.; natural substrates, multi-step reaction
   ids: KEGG R01221; MetaCyc GCVMULTI-RXN; SABIO-RK 1451; BRENDA BR53167
- methenyltetrahydrofolate cyclohydrolase (EC 3.5.4.9) [Homo sapiens MTHFD1, MTHFD2L, MTHFD2; Mus musculus Mthfd1, Mthfd2l, Mthfd2; Saccharomyces cerevisiae S288C ADE3, MIS1; Escherichia coli K-12 folD; Arabidopsis thaliana FOLD1, FOLD2, FOLD3, FOLD4; Bacillus subtilis subsp. subtilis str. 168 folD]: 5,10-methenyltetrahydrofolate + H2O = 10-formyltetrahydrofolate
   note: natural substrates
   ids: KEGG R01655; MetaCyc METHENYLTHFCYCLOHYDRO-RXN; SABIO-RK 74; BRENDA BR22746
- methylenetetrahydrofolate dehydrogenase (NAD+) (EC 1.5.1.15) [Homo sapiens MTHFD2L, MTHFD2; Mus musculus Mthfd2l, Mthfd2; Saccharomyces cerevisiae S288C MTD1]; methylenetetrahydrofolate dehydrogenase (NADP+) (EC 1.5.1.5) [Homo sapiens MTHFD1, MTHFD2L; Mus musculus Mthfd1, Mthfd2l; Saccharomyces cerevisiae S288C ADE3, MIS1; Escherichia coli K-12 folD; Arabidopsis thaliana FOLD1, FOLD2, FOLD3, FOLD4; Bacillus subtilis subsp. subtilis str. 168 folD]: 5,10-methylenetetrahydrofolate + NAD+ = 5,10-methenyltetrahydrofolate + NADH + H+
   note: natural substrates
   ids: KEGG R01218; MetaCyc 1.5.1.15-RXN; SABIO-RK 1450; BRENDA BR36891
- methylenetetrahydrofolate dehydrogenase (NAD+) (EC 1.5.1.15) [Homo sapiens MTHFD2L, MTHFD2; Mus musculus Mthfd2l, Mthfd2; Saccharomyces cerevisiae S288C MTD1]; methylenetetrahydrofolate dehydrogenase (NADP+) (EC 1.5.1.5) [Homo sapiens MTHFD1, MTHFD2L; Mus musculus Mthfd1, Mthfd2l; Saccharomyces cerevisiae S288C ADE3, MIS1; Escherichia coli K-12 folD; Arabidopsis thaliana FOLD1, FOLD2, FOLD3, FOLD4; Bacillus subtilis subsp. subtilis str. 168 folD]: 5,10-methylenetetrahydrofolate + NADP+ = 5,10-methenyltetrahydrofolate + NADPH + H+
   note: natural substrates
   ids: KEGG R01220; MetaCyc METHYLENETHFDEHYDROG-NADP-RXN; SABIO-RK 73; BRENDA BR36902,BS454753
- formate-tetrahydrofolate ligase (EC 6.3.4.3) [Homo sapiens MTHFD1, MTHFD1L; Mus musculus Mthfd1, Mthfd1l; Saccharomyces cerevisiae S288C ADE3, MIS1; Arabidopsis thaliana THFS]: ATP + formate + tetrahydrofolate = ADP + phosphate + 10-formyltetrahydrofolate
   note: natural substrates
   ids: KEGG R00943; MetaCyc FORMATETHFLIG-RXN; SABIO-RK 51; BRENDA BR140,BS441068
- formyltetrahydrofolate deformylase (EC 3.5.1.10) [Escherichia coli K-12 purU; Arabidopsis thaliana PURU1, PURU2; Bacillus subtilis subsp. subtilis str. 168 purU]: 10-formyltetrahydrofolate + H2O = formate + tetrahydrofolate
   note: This reaction produces formate from formyl-THF, providing the major source of formate for the purT-dependent synthesis of 5'-phosphoribosyl-N-formylglycinamide (FGAR) during aerobic growth. It may also play a role in regulating the 1-carbon pool.; natural substrates
   ids: KEGG R00944; MetaCyc FORMYLTHFDEFORMYL-RXN; SABIO-RK 1259; BRENDA BR22680
Gene names in square brackets are Swiss-Prot proteins with that EC number.